Category: Centriacinar Emphysema
Organism: Homo sapiens
Source: DisGeNet, disease

Members (11):
1. CYP2A6, ELN, EPHX1, HMOX1, ITGB6, MMP12, MMP2, MMP9, SERPINA1, TGFB1, TNF